Reaction: ATP + Phytosphingosine <-> ADP + Phytosphingosine 1-phosphate (SABIO-RK)

Arabidopsis thaliana: sphinganine kinase (EC 2.7.1.91), SPHK1 (Q8L7L1). Source: Phosphatidic acid binds and stimulates Arabidopsis sphingosine kinases (PMID 21330371).
  - ATP + Phytosphingosine => ADP + Phytosphingosine 1-phosphate; cofactor Mg2+; recombinant; pH 7.4, 37 °C; Km(Phytosphingosine) 0.00549, concentration(ATP) 0.001 M, Vmax 2.157e-07 mol s^-1 g^-1, concentration(Mg2+) 0.01 M, Kd(Phytosphingosine) 1.868e-08 M, concentration(Phytosphingosine) 0.005 to 0.05, concentration(Phytosphingosine) 5e-05 M
  - Phytosphingosine + ATP => ADP + Phytosphingosine 1-phosphate; cofactor Mg2+; recombinant; pH 7.4, 37 °C; concentration(Phytosphingosine) 0.01, Vmax 1.153e-07 ± 9.967e-09 mol s^-1 g^-1, concentration(Phytosphingosine) 5e-05 M, Km(Phytosphingosine) 0.0049 ± 0.00023, concentration(Mg2+) 0.01 M, Kd(Phytosphingosine) 1.11e-06 ± 3.2e-08 M, concentration(ATP) 0.001 M
  - ATP + Phytosphingosine => Phytosphingosine 1-phosphate + ADP; cofactor Mg2+
  - Phytosphingosine + ATP => ADP + Phytosphingosine 1-phosphate; cofactor Mg2+
  - ATP + Phytosphingosine => Phytosphingosine 1-phosphate + ADP; cofactor Mg2+; recombinant; pH 7.4, 37 °C; Km(Phytosphingosine) 0.0022 ± 0.00017, concentration(ATP) 0.001 M, concentration(1,2-Diacyl-sn-glycerol 3-phosphate) 0.001, Vmax 1.403e-07 ± 3.767e-09 mol s^-1 g^-1, concentration(Phytosphingosine) 5e-05 M, concentration(Mg2+) 0.01 M, concentration(Phytosphingosine) 0.01
  - ATP + Phytosphingosine => ADP + Phytosphingosine 1-phosphate; cofactor Mg2+; recombinant; pH 7.4, 37 °C; concentration(Mg2+) 0.01 M, concentration(Phytosphingosine) 5e-05 M, Km(Phytosphingosine) 0.002 ± 9e-05, concentration(Phytosphingosine) 0.01, Vmax 1.614e-07 ± 3.75e-09 mol s^-1 g^-1, concentration(1,2-Diacyl-sn-glycerol 3-phosphate) 0.005, concentration(ATP) 0.001 M